glucosinolate biosynthesis from trihomomethionine

Organism: Arabidopsis thaliana
Source: AraCyc 15.0

Reactions in order:
1. L-trihomomethionine + 2 oxygen + 2 reduced [NADPH-hemoprotein reductase] => 3 H2O + CO2 + 2 oxidized [NADPH-hemoprotein reductase] + (E)-6-(methylthio)hexanaldoxime (EC 1.14.14; RXNQT-4310)
   enzyme: AT1G58260.1, encoded by AT1G58260.1; evidence: computational
   enzyme: CYP79F1 trihomomethionine monooxygenase, encoded by AT1G16410.1; Km L-trihomomethionine 37 µM; located in endoplasmic reticulum; evidence: experimental, PMID 12609033
   enzyme: CYP79F2, encoded by AT1G16400.1; located in endoplasmic reticulum; evidence: computational
   enzyme: AT1G79370.1, encoded by AT1G79370.1; evidence: computational
2. (E)-6-(methylthio)hexanaldoxime + oxygen + a reduced [NADPH-hemoprotein reductase] => 1-aci-nitro-6-(methylsulfanyl)hexane + H2O + an oxidized [NADPH-hemoprotein reductase] (RXN-11416)
   enzyme: CYP83A1 6-methylthiohexanaldoxime monooxygenase, encoded by AT4G13770.1; evidence: experimental, PMID 12970475
3. 1-aci-nitro-6-(methylsulfanyl)hexane + glutathione => (E)-1-(glutathione-S-yl)-6-(methylthio)-hexylhydroximate + H2O (RXN-11424; spontaneous)
4. (E)-1-(glutathione-S-yl)-6-(methylthio)-hexylhydroximate + H2O => (E)-1-(glycylcystein-S-yl)-6-(methylthio)-hexylhydroximate + L-glutamate (EC 3.4.19; RXN-11432)
   no enzyme is linked to this step in the database
5. (E)-1-(glycylcystein-S-yl)-6-(methylthio)-hexylhydroximate + H2O => 6-(methylthio)hexyl-thiohydroximate + L-seryl-glycine (EC 4.4.1; RXN-11440)
   enzyme: (E)-1-(glycylcystein-S-yl)-6-(methylthio)-hexylhydroximate C-S lyase, encoded by AT2G24850.1, AT4G28410.1, AT4G28420.2; evidence: computational
   enzyme: alkylthiohydroximate C-S lyase, encoded by AT2G20610.1; evidence: experimental, PMID 14871316
6. UDP-α-D-glucose + 6-(methylthio)hexyl-thiohydroximate => H+ + 5-(methylthio)pentyldesulfoglucosinolate + UDP (EC 2.4.1.195; RXNQT-4325)
   enzyme: N-hydroxythioamide S-β-glucosyltransferase, encoded by UGT74F1 (AT2G43840.2); evidence: computational
   enzyme: UDP-glucose:thiohydroximate S-glucosyltransferase, encoded by AT1G24100.1; evidence: experimental, PMID 15584955
7. 5-(methylthio)pentyldesulfoglucosinolate + 3'-phosphoadenylyl-sulfate => adenosine 3',5'-bisphosphate + H+ + 5-(methylthio)pentylglucosinolate (EC 2.8.2; RXNQT-4330)
   enzyme: 5-methylthiopentyldesulfoglucosinolate sulfotransferase, encoded by AtSOT18 (AT1G74090.1), AtSOT17 (AT1G18590.1), AtSOT16 (AT1G74100.1); evidence: experimental, PMID 19077143
8. 5-(methylthio)pentylglucosinolate + oxygen + NADPH + H+ => 5-(methylsulfinyl)pentyl glucosinolate + H2O + NADP+ (EC 1.14.13; RXNQT-4335)
   enzyme: 5-methylthiopentylglucosinolate S-oxygenase, encoded by GS-OX3 (AT1G62560.1), GS-OX2 (AT1G62540.1), GS-OX1 (AT1G65860.1); evidence: experimental, PMID 18799661
   enzyme: 5-methylthiopentylglucosinolate S-oxygenase, encoded by AT1G63390.1, AT5G07800.1, AT5G61290.1, GS-OX4 (AT1G62570.1); evidence: computational
   enzyme: monooxygenase, encoded by AT1G63370.1, AT1G62620.1, AT1G12160.1, AT1G12130.1, AT1G62600.1; evidence: computational
   enzyme: 5-(methylthio)pentylglucosinolate S-oxygenase, encoded by AT1G62540.2; evidence: computational
9. 5-(methylsulfinyl)pentyl glucosinolate + oxygen => 4-pentenylglucosinolate + methanesulfonate + H+ (EC 1.14.11; RXNQT-4344)
   no enzyme is linked to this step in the database

Genes (27): CYP79C2, CYP79F1, CYP79F2, CYP79C1, CYP83A1, TAT3, AT4G28410, AT4G28420, SUR1, UGT74F1, UGT74B1, SOT18, SOT17, SOT16, FMO GS-OX3, AT1G63390, AT1G63370, FMO GS-OX2, AT1G62620, AT5G07800, AT5G61290, FMO GS-OX4, AT1G12160, AT1G12130, FMO GS-OX1, AT1G62600, GGT4

Identifier: PWYQT-4472
Pathway class: Glucosinolate Biosynthesis
Linked pathways: 7-(methylthio)-2-oxoheptanoate -> aliphatic glucosinolate biosynthesis, side chain elongation cycle
Evidence: experimental
References: PMID 19483696, 20303821, 18799661

Summary:
Glucosinolates are nitrogen and sulfur containing secondary metabolites found mainly in the order Capparales, which includes crop plants such as oilseed rape, and the model plant Arabidopsis of the Brassicaceae family. Glucosinolates play an important role in plant defense. They also give the typical sharp taste and odor to many members of the Brassicaceae family such as mustard.

Glucosinolates are derived from amino acids including methionine, phenylalanine and tyrosine, or tryptophan and are grouped into aliphatic, aromatic, and indolic glucosinolates, respectively. Most of our knowledge on glucosinolate metabolism came from studies in Arabidopsis. Arabidopsis accumulates over 30 different glucosinolates, of which the majority are aliphatic glucosinolates derived from chain elongated methionine (range from homomethionine to hexahomomethionine) (compare aliphatic glucosinolate biosynthesis, side chain elongation cycle). The profile of these glucosinolates varies a lot among Arabidopsis ecotypes, a result of allelic variation of the genes involved in glucosinolate biosynthesis.

The conversion of aldoxime to thiohydroximate in glucosinolate biosynthesis involves the incorporation of reduced sulfur. Cysteine was previously suggested to be the sulfur-donor. Recent evidence indicates, however, glutathione is more likely to be the sulfur-donating molecule [PMID 19483696].
